1,3-Propanediol (cpd01618) in ModelSEED biochemistry

formula C3H8O2, charge 0, mass 76.0; SMILES OCCCO; InChIKey YPFDHNVEDLHUCE-UHFFFAOYSA-N

Synonyms: (HOCH2)2CH2; 1,3-PROPANDIOL; 1,3-dihydroxypropane; 1,3-propylene glycol; 1,3-propylenediol; 2-(hydroxymethyl)ethanol; 2-deoxyglycerol; CH2(CH2OH)2

KEGG C02457; MetaCyc CPD-347; ChEBI 16109; BiGG 13ppd

Formed in:
- NADPH + H+ + 3-Hydroxypropanal <=> NADP + 1,3-Propanediol (rxn26410, EC 1.1.1.-)
Consumed in:
- NAD + 1,3-Propanediol <=> NADH + H+ + 3-Hydroxypropanal (rxn02235, EC 1.1.1.202)